Pathway figure: Scheme illustrating the effects of Gamma-oryzanol on pancreatic islets in mice
Paper: A novel insulinotropic mechanism of whole grain-derived γ-oryzanol via the suppression of local dopamine D2 receptor signalling in mouse islet. Chisayo Kozuka, et al. Br J Pharmacol. 2015 Sep;172(18):4519-4534. PMC4562512, F8

Caption: Scheme illustrating the effects of γ-oryzanol on pancreatic islets in mice. In pancreatic islets and beta cells, γ-oryzanol suppresses D2 receptor signalling, at least partly via the inhibition of local dopamine synthesis, leading to an increase in the intracellular cAMP level. Consequently, GSIS is augmented via the cAMP/PKA pathway (amplifying pathway). On the other hand, γ-oryzanol ameliorates exaggerated secretion of glucagon from pancreatic α-cells, not via the direct action on α-cells, but presumably via some intra-islet paracrine factors.
